Organism: Rhodococcus jostii (strain RHA1)

Member: 3-oxo-5-alpha-steroid 4-dehydrogenase, gene RHA1_ro05698, UniProt Q0S4Q9, EC 1.3.99.5
  a 3-oxo-5alpha-steroid + A => a 3-oxo-Delta(4)-steroid + AH2 [RHEA:13805] PMID:22102045, PMID:22833669
  5alpha-androst-1-ene-3,17-dione + A => androsta-1,4-diene-3,17-dione + AH2 [RHEA:51060] PMID:22833669
  5alpha-androstan-3,17-dione + A => androst-4-ene-3,17-dione + AH2 [RHEA:51048] PMID:22833669
  Cofactors: FAD
  Function: Dehydrogenase involved in the degradation of steroids (PubMed:22102045, PubMed:22833669). Catalyzes the introduction of a double bond between the C4 and C5 atoms of 3-keto-(5alpha)-steroids (PubMed:22102045, PubMed:22833669). Catalyzes the conversion of 5alpha-androst-1-ene-3,17-dione to androsta-1,4-diene-3,17-dione, and probably the conversion of 5alpha-androstan-3,17-dione to androst-4-ene-3,17-dione (PubMed:22833669).
  Evidence for the pathway: experimental (PMID:22833669)
Member: Steroid-24-oyl-CoA synthetase, gene casG (RHA1_ro05820), UniProt Q0S4D9, EC 6.2.1.-
  cholate + ATP + CoA => choloyl-CoA + AMP + diphosphate [RHEA:23532] PMID:23024343, PMID:24244004
  deoxycholate + ATP + CoA => deoxycholoyl-CoA + AMP + diphosphate [RHEA:47128] PMID:23024343
  chenodeoxycholate + ATP + CoA => chenodeoxycholoyl-CoA + AMP + diphosphate [RHEA:43764] PMID:23024343, PMID:24244004
  Evidence for the pathway: experimental (PMID:23024343, PMID:24244004)
Member: Steroid-22-oyl-CoA synthetase, gene casI (RHA1_ro05822), UniProt Q0S4D7, EC 6.2.1.-
  3-oxochol-4-en-22-oate + ATP + CoA => 3-oxochol-4-en-22-oyl-CoA + AMP + diphosphate [RHEA:43872] PMID:21987574, PMID:23024343, PMID:24244004
  3-hydroxy-9-oxo-9,10-seco-chola-1,3,5-trien-22-oate + ATP + CoA => 3-hydroxy-9-oxo-9,10-seco-chola-1,3,5-trien-22-oyl-CoA + AMP + diphosphate [RHEA:43876] PMID:24244004
  Function: Involved in cholate catabolism (PubMed:23024343, PubMed:24244004). Catalyzes the ATP-dependent formation of CoA thioesters of steroids with isopropanoyl side chains, likely occurring as degradation intermediates (PubMed:23024343, PubMed:24244004). Can use 4-BNC, HSBNC and HIDP as substrate (PubMed:23024343, PubMed:24244004).
  Evidence for the pathway: experimental (PMID:23024343, PMID:24244004)

Pathway: Steroid metabolism in Rhodococcus jostii (strain RHA1).
